MBTPS1
Organism: Homo sapiens
Modification: cleavage
Protein name: Membrane-bound transcription factor site-1 protease

Substrates and sites (the sources may list a subunit or partner of the modifying enzyme):
BDNF: Thr57 [HPRD; PMID 11152678, 9990022]; Thr65 [HPRD; PMID 9990022]